# ACVRL1 (activin A receptor like type 1)

Organism: Homo sapiens
Source: PhosphoSitePlus kinase-substrate dataset
Notation: residue and position, then seven residues on each side, with modifiable residues in lower case

Substrates (1):
- ENG (endoglin): S646 StNHSIGsTQstPCS (in vivo); T640 AssESSStNHSIGsT (in vitro); T654 TQstPCStSSMA___ (in vitro); S649 HSIGsTQstPCStSS (in vivo)
